Organism: Homo sapiens

Regulation collected from pathway and interaction resources:
1. LHX4 (LIM/homeobox protein Lhx4) acts on [this gene product] [SPIKE; PMID 11470784, 12118377]
2. ATF3 (Cyclic AMP-dependent transcription factor ATF-3) activates [this gene product] [SPIKE; PMID 15961508]
3. FOS (Protein c-Fos) activates [this gene product] [SPIKE; PMID 15961508]
4. JUN (Transcription factor Jun) activates [this gene product] [SPIKE; PMID 15961508]
5. Signalling regulators without a cited paper, each activates [this gene product]: CREB1, PTH [Wang]
6. Signalling regulators without a cited paper, each acts on [this gene product]: MAP3K3 [PhosphoPoint]
7. Signalling regulators without a cited paper, each inhibits [this gene product]: NR3C1 [Wang]
8. CREB1 (Cyclic AMP-responsive element-binding protein 1) induces transcription of [this gene product] [ExTRI, NTNU.Curated, RegNetwork, TFactS, TRED, TRRUST, DoRothEA confidence A; PMID 10341006, 11014230, 11518798, 15637148, 21986493]
9. MSX1 (Homeobox protein MSX-1) represses transcription of [this gene product] [ExTRI, GEREDB, NTNU.Curated, TFactS, TRRUST, DoRothEA confidence D; PMID 18379900, 19262020, 23371388]
10. NR5A1 (Steroidogenic factor 1) induces transcription of [this gene product] [ExTRI, NTNU.Curated; PMID 12193378, 12920232, 14596681]
11. THRB (Thyroid hormone receptor beta) represses transcription of [this gene product] [DoRothEA-A, ExTRI, HTRI, HTRIdb, NTNU.Curated, TRRUST, DoRothEA confidence A; PMID 2480596, 9605924, 9709914]
12. ATF1 (Cyclic AMP-dependent transcription factor ATF-1) induces transcription of [this gene product] [ExTRI, NTNU.Curated, RegNetwork, TRED, TRRUST, DoRothEA confidence A; PMID 10341006, 11014230]
13. ETS2 (Protein C-ets-2) induces transcription of [this gene product] [ExTRI, NTNU.Curated, RegNetwork, TRED, TRRUST, DoRothEA confidence A; PMID 15637148, 22446105]
14. JUN (Transcription factor Jun) represses transcription of [this gene product] [ExTRI, NTNU.Curated, RegNetwork, TRED, DoRothEA confidence D; PMID 11518798, 19131506]
15. LHX2 (LIM/homeobox protein Lhx2) induces transcription of [this gene product] [GOA, Pavlidis2021, SIGNOR; PMID 18565323, 7513049]
16. LHX3 (LIM/homeobox protein Lhx3) induces transcription of [this gene product] [ExTRI, NTNU.Curated, SIGNOR; PMID 10931853, 19444006]
17. POU1F1 (Pituitary-specific positive transcription factor 1) induces transcription of [this gene product] [GEREDB, TRRUST, DoRothEA confidence D; PMID 11081207, 15817838]
18. POU5F1 (POU domain, class 5, transcription factor 1) represses transcription of [this gene product] [ExTRI, NTNU.Curated; PMID 22446105, 9328347]
19. TFAP2A (Transcription factor AP-2-alpha) induces transcription of [this gene product] [NTNU.Curated, RegNetwork, TRED, TRRUST, DoRothEA confidence A; PMID 10648798, 11014230]
20. THRA (Thyroid hormone receptor alpha) represses transcription of [this gene product] [DoRothEA-A, ExTRI, GEREDB, HTRI, HTRIdb, NTNU.Curated, TRRUST, DoRothEA confidence A; PMID 20352046, 9709914]
21. AR (Androgen receptor) represses transcription of [this gene product] [ExTRI, NTNU.Curated; PMID 11518798]
22. ATF2 (Cyclic AMP-dependent transcription factor ATF-2) induces transcription of [this gene product] [ExTRI, NTNU.Curated, RegNetwork, TRED, DoRothEA confidence D; PMID 11518798]
23. DLX3 (Homeobox protein DLX-3) induces transcription of [this gene product] [TRRUST, DoRothEA confidence D; PMID 22446105]
24. FOXL2 (Forkhead box protein L2) induces transcription of [this gene product] [ExTRI, GEREDB, NTNU.Curated; PMID 16840539]
25. GATA2 (Endothelial transcription factor GATA-2) induces transcription of [this gene product] [ExTRI, NTNU.Curated; PMID 21533184]
26. HESX1 (Homeobox expressed in ES cells 1) represses transcription of [this gene product] [ExTRI, NTNU.Curated; PMID 12063185]
27. LHX4 (LIM/homeobox protein Lhx4) induces transcription of [this gene product] [ExTRI, NTNU.Curated, TFe, DoRothEA confidence A; PMID 17667940]
28. NANOG (Homeobox protein NANOG) represses transcription of [this gene product] [SIGNOR, TRRUST, DoRothEA confidence D; PMID 15983365]
29. NCOR1 (Nuclear receptor corepressor 1) represses transcription of [this gene product] [ExTRI, NTNU.Curated; PMID 19196836]
30. NFATC4 (Nuclear factor of activated T-cells, cytoplasmic 4) induces transcription of [this gene product] [ExTRI, NTNU.Curated; PMID 21986493]
31. NR3C1 (Glucocorticoid receptor) induces transcription of [this gene product] [ExTRI, GEREDB, NTNU.Curated; PMID 18403486]
32. PROP1 (Homeobox protein prophet of Pit-1) induces transcription of [this gene product] [ExTRI, GEREDB, NTNU.Curated; PMID 17032749]
33. TFAP2C (Transcription factor AP-2 gamma) induces transcription of [this gene product] [ExTRI, NTNU.Curated; PMID 10648798]
34. Transcription factors without a cited paper, each induces transcription of [this gene product]: ELK1 [KEGG-MEDICUS]; ETS1, SP1 [TFactS]
35. Small molecules without a cited paper, each acts on [this gene product]: 13342, 449171 [CancerDrugsDB]
36. Binding partners, no direction known: [this gene product] [HINT, HPRD, NetPath; PMID 11222739, 12374801, 15662415, 20181794, 3398850]; CGB7 [DIP, HINT; PMID 7922031, 8202136]; CGB8 [DIP, HINT, HPRD, SPIKE, Wang; PMID 7922031, 10373373, 31467278, 34552239, 8202136, 10563789, 11266609, 172504, 2536708, 2611225, 2708337, 9578495, 16189514]; FSHB [HINT, HPRD, IntAct, Lit-BM-17, NetPath, SPIKE; PMID 10563789, 11222739, 15662415, 22802634, 24692546, 36720854, 17145710]; PTN [HPRD, SPIKE; PMID 16169070, 16713569]; PTPN12 [HPRD, SPIKE; PMID 15231748]; TSHB [HINT, HPRD, NetPath; PMID 35940204, 35940205, 3839756, 5002675, 20181794, 3398850]

Intercellular roles and location: extracellular, intracellular, ligand, secreted
SIGNOR pathways: Thyroid Hormone Metabolism
NetPath pathways: Follicle-stimulating hormone (FSH); Thyroid-stimulating hormone (TSH)

Target: CGA
Identifier: P01215
Protein name: Glycoprotein hormones alpha chain